Organism: Pelagibacter ubique (strain HTCC1062)

Sub-pathway: heme O from protoheme
Step 1 of 1: Protoheme IX farnesyltransferase, gene ctaB (SAR11_0133), UniProt Q4FPD2, EC 2.5.1.141
  heme b + (2E,6E)-farnesyl diphosphate + H2O = Fe(II)-heme o + diphosphate [RHEA:28070]
  Location: Cell inner membrane; Multi-pass membrane protein
  Evidence for the pathway: by sequence model

Pathway: heme O biosynthesis (porphyrin-containing compound metabolism) in Pelagibacter ubique (strain HTCC1062).
